L-nicotianamine biosynthesis

Organism: Arabidopsis thaliana
Source: AraCyc 15.0

Steps:
1. S-adenosyl-L-methionine => 3 H+ + L-nicotianamine + 3 S-methyl-5'-thioadenosine (EC 2.5.1.43; 2.5.1.43-RXN)
   enzyme: nicotianamine synthase, encoded by AT1G09240.1, AT5G04950.1; evidence: computational, experimental. Note: In vitro assays demonstrate the ability of this enzyme to catalyze the formation of nicotianamine.
   enzyme: nicotianamine synthase, encoded by AT4G26483.1; evidence: computational
   enzyme: nicotianamine synthase, encoded by AT1G56430.1; evidence: experimental, PMID 19304929
   enzyme: nicotianamine synthase, encoded by AT5G56080.1; evidence: computational, experimental, PMID 14690510. Note: In vitro assays demonstrate the ability of this enzyme to catalyze the formation of nicotianamine (NA). And, expression of this enzyme in Zn2+-hypersensitve S.pombe cells leads to the production of NA and higher levels of Zn2+ tolerance [PMID 14690510].

Genes (5): NAS3, AT4G26483, NAS4, NAS2, NAS1

Identifier: PWY-5957
Synonyms: NA biosynthesis
Pathway class: Secondary Metabolite Biosynthesis
Evidence: experimental
References: PMID 14690510

Summary:
Nicotianamine (NA) is ubiquitous throughout the plant kingdom acting as general chelator and is implicated in the maintenance of iron (Fe) homeostasis. Several studies have shown that nicotianamine is involved in long distance transport of metal ions and is directly associated with the regulation of metal transfer within cells [PMID 12782722]. Nicotianamine is present in all plant organs but is never secreted out. Thus, NA has a physiological role in iron-trafficking internally [PMID 10069850].

Studies with transgenic Nicotiana tabacum plants have shown that nicotianamine affects flower morphogenesis at very low concentrations, normal flower development requires higher NA concentrations. Nicotianamine and iron are required for normal flower development [PMID 12782722]. 

Several nicotianamine synthase genes have been identified in Arabidopsis, and the activity of three of these enzymes has been confirmed through expression in E.coli and/or S.pombe [PMID 14690510]. NA can be detected in Arabidopsis thaliana [PMID 14690510]. Expression of AtNAS2 (AT5G56080) improves the Zn tolerance of a Zn-sensitive yeast strain. It is interesting to note that Arabidopsis halleri, the Zn- and Cd-hyperaccumulating relative of A. thaliana, expresses the AhNAS2 gene at a high level in its roots and produces more NA than Arabidopsis thaliana, suggesting that the differential expression of this gene helps to explain the heavy metal tolerance of A. halleri [PMID 14690510].
